A biosynthetic gene cluster
Organism: Streptomyces noursei ATCC 11455 (NCBI taxon 316284)
Biosynthetic class: NRPS, Type I
Locus: CP011533.1, positions 2863457-2909713
Annotation: completeness unknown, quality questionable.

Genes, in cluster order
SNOUR_12590 (ANZ15829.1; 565 aa, - strand): 2-isopropylmalate synthase. predicted role: biosynthetic; domains HMGL-like; EC 2.3.3.13
SNOUR_12595 (ANZ15830.1; 293 aa, - strand): amidinotransferase
SNOUR_12600 (ANZ15831.1; 181 aa, - strand): oxidase. predicted role: biosynthetic, additional
SNOUR_12605 (ANZ15832.1; 418 aa, - strand): sodium/hydrogen exchanger. predicted role: transport
SNOUR_12610 (ANZ15833.1; 516 aa, - strand): tryptophan halogenase. predicted role: biosynthetic, additional; domains Trp_halogenase, DAO; EC 1.14.19.9
SNOUR_12615 (ANZ15834.1; 171 aa, - strand): hypothetical protein
SNOUR_12620 (ANZ15835.1; 370 aa, - strand): putative branched-chain-amino-acid aminotransferase. domain order Aminotran_4; EC 2.6.1.42
SNOUR_12625 (ANZ15836.1; 128 aa, - strand): ketosteroid isomerase-like protein
SNOUR_12630 (ANZ15837.1; 338 aa, - strand): SyrP protein. predicted role: biosynthetic, additional; domain order TauD
SNOUR_12635 (ANZ15838.1; 70 aa, - strand): hypothetical protein. predicted role: biosynthetic, additional
SNOUR_12640 (ANZ15839.1; 2633 aa, - strand): peptide synthetase ScpsB. predicted role: biosynthetic; domain order Condensation_LCL - AMP-binding - PCP - Condensation_LCL - AMP-binding - PCP - Epimerization - TIGR01720
SNOUR_12645 (ANZ15840.1; 4732 aa, - strand): non-ribosomal peptide synthase/amino acid adenylation enzyme. predicted role: biosynthetic; domain order AMP-binding - PCP - Condensation_LCL - AMP-binding - PCP - Epimerization - TIGR01720 - Condensation_DCL - AMP-binding - PCP - Epimerization - TIGR01720 - Condensation_DCL - AMP-binding - PCP
SNOUR_12650 (ANZ15841.1; 439 aa, - strand): penicillin-binding protein, beta-lactamase class C. predicted role: biosynthetic, additional
SNOUR_12655 (ANZ15842.1; 138 aa, - strand): hypothetical protein
SNOUR_12660 (ANZ15843.1; 915 aa, - strand): ABC transporter permease
SNOUR_12665 (ANZ15844.1; 266 aa, - strand): putative ABC transporter ATP-binding protein. predicted role: transport
SNOUR_12670 (ANZ15845.1; 403 aa, + strand): integral membrane sensor signal transduction histidine kinase. predicted role: regulatory
SNOUR_12675 (ANZ15846.1; 223 aa, + strand): LuxR family two component transcriptional regulator. predicted role: regulatory
SNOUR_12680 (ANZ15847.1; 143 aa, - strand): hypothetical protein
SNOUR_12685 (ANZ15848.1; 69 aa, - strand): membrane protein
SNOUR_12690 (ANZ15849.1; 447 aa, + strand): arabinose efflux permease family protein. predicted role: transport
SNOUR_12695 (ANZ15850.1; 245 aa, + strand): Oleoyl-(acyl-carrier-protein) hydrolase. predicted role: biosynthetic, additional; domain order Thioesterase; EC 3.1.2.14
SNOUR_12700 (ANZ15851.1; 186 aa, - strand): ABC transporter. predicted role: transport
SNOUR_12705 (ANZ15852.1; 719 aa, - strand): RecQ family ATP-dependent DNA helicase. predicted role: other; EC 3.6.4.12

Assembly line
Modules named Unk have no recorded position, so they may be out of order or listed twice.
Module Unk01 on SNOUR_12640 (NRPS type1): adenylation selecting ornithine [Structure-based inference; Sequence-based prediction]
Module Unk02 on SNOUR_12640 (NRPS type1): adenylation selecting asparagine [Structure-based inference; Sequence-based prediction; Homology]
Module Unk03 on SNOUR_12645 (NRPS type1): adenylation selecting tryptophan, 5-chlorotryptophan [Structure-based inference; Sequence-based prediction]
Module Unk04 on SNOUR_12645 (NRPS type1): adenylation selecting valine [Structure-based inference; Sequence-based prediction]
Module Unk05 on SNOUR_12645 (NRPS type1): adenylation selecting leucine [Structure-based inference; Sequence-based prediction]
Module Unk06 on SNOUR_12645 (NRPS type1): adenylation selecting isoleucine [Structure-based inference; Sequence-based prediction]

References: doi:10.1002/ajoc.201700433

This cluster makes dechlorocuracomycin (MIBiG BGC0001569).

Compounds
dechlorocuracomycin: C37H57N9O8, 755.4330 Da; SMILES CC[C@H](C)[C@@H]3NC(=O)[C@@H](CC(C)C)NC(=O)[C@@H](C(C)C)NC(=O)[C@H](Cc1c[nH]c2ccccc12)NC(=O)C(C(O)C(N)=O)NC(=O)[C@H](CCCN)NC3=O